ModE2 regulon
Polaromonas sp. JS666, RegPrecise 3

Biological process: Molybdopterin biosynthesis
Effector: Molybdate
Regulator family: ModE
Regulator locus tag: Bpro_2496
Regulog: ModE2 - Comamonadaceae
Regulator type: Transcription factor
Regulation mode: repressor (activator)
Size: 4 genes in 2 operons
Method: comparative genomics reconstruction; positions are relative to the first gene's start codon

Regulated operons:
- modE2. Site: TTCGCTATATTTAATGGAATATAGCGAA at -103 (score 6.9). Genes: modE2 (Bpro_2496): Molybdate-responsive transcriptional regulator ModE2, ModE family.
- modA-modB-modC. Site: TTCGCTATATTCCATTAAATATAGCGAA at -99 (score 6.9). Genes: modA (Bpro_2497): Molybdenum ABC transporter, periplasmic molybdenum-binding protein ModA (TC 3.A.1.8.1); modB (Bpro_2498): Molybdenum transport system permease protein ModB (TC 3.A.1.8.1); modC (Bpro_2499): Molybdenum transport ATP-binding protein ModC (TC 3.A.1.8.1).
